Caption: PI3K/Akt signaling pathway.
Paper: Anti-tumor outcome evaluation against non-small cell lung cancer in vitro and in vivo using PolyI:C as nucleic acid therapeutic agent. Yedan Wu, et al. Am J Transl Res. 2019;11(4):1919-1937. PMC6511752, F17
Pathway figure: PI3K/Akt signaling pathway
